Organism: Chloroflexia
Source: RegPrecise 3
Regulator type: RNA regulatory element
Genomes: Herpetosiphon aurantiacus ATCC 23779 (16 genes); Chloroflexus aggregans DSM 9485 (26 genes); Roseiflexus sp. RS-1 (32 genes); Roseiflexus castenholzii DSM 13941 (23 genes); Chloroflexus sp. Y-400-fl (14 genes)

Regulated gene orthologs, most conserved first:
- btuR (Cob(I)alamin adenosyltransferase (EC 2.5.1.17)): 5 of 5 genomes (Haur_1060, Cagg_1279, RoseRS_0557, Rcas_0649, Chy400_2789)
- cobN (CobN component of cobalt chelatase involved in B12 biosynthesis): 5 of 5 genomes (Haur_1059, Cagg_1278, RoseRS_3099, Rcas_0648, Chy400_2788)
- cbiB (Adenosylcobinamide-phosphate synthase): 4 of 5 genomes (Haur_1057, Cagg_1272, RoseRS_0564, Rcas_0645)
- btuF (Vitamin B12 ABC transporter, B12-binding component BtuF): 4 of 5 genomes (Haur_1056, RoseRS_3086, Rcas_2248, Chy400_0336)
- btuC (Vitamin B12 ABC transporter, permease component BtuC): 4 of 5 genomes (Haur_1055, RoseRS_3088, Rcas_2250, Chy400_0338)
- btuD (Vitamin B12 ABC transporter, ATPase component BtuD): 4 of 5 genomes (Haur_1054, RoseRS_3089, Rcas_2251, Chy400_0339)
- cobU (Adenosylcobinamide-phosphate guanylyltransferase (EC 2.7.7.62)): 4 of 5 genomes (Haur_1053, Cagg_1261, RoseRS_0575, Rcas_0634)
- cobD (L-threonine 3-O-phosphate decarboxylase (EC 4.1.1.81)): 4 of 5 genomes (Haur_1052, Cagg_1260, RoseRS_0576, Rcas_0633)
- cbiP (Cobyric acid synthase): 4 of 5 genomes (Haur_1051, Cagg_1259, RoseRS_0577, Rcas_0632)
- cobT (Nicotinate-nucleotide--dimethylbenzimidazole phosphoribosyltransferase (EC 2.4.2.21)): 4 of 5 genomes (Cagg_1277, RoseRS_0559, Rcas_0647, Chy400_2787)
- cbrX (LPXTG-motif cell wall anchor domain protein): 3 of 5 genomes (Haur_3809, Cagg_2179, Chy400_1314)
- cbrY (hypothetical secreted protein, a putative component of B12 transporter, anchored in the membrane): 3 of 5 genomes (Haur_3810, Cagg_2178, Chy400_1313)
- cbrV (Transmembrane component CbrV of energizing module of predicted cobalamin ECF transporter): 3 of 5 genomes (Haur_3811, Cagg_2175, Chy400_1310)
- cbiM (Substrate-specific component CbiM of cobalt ECF transporter): 3 of 5 genomes (Cagg_1276, RoseRS_0560, Chy400_2786)
- cbiN (Additional substrate-specific component CbiN of cobalt ECF transporter): 3 of 5 genomes (Cagg_1275, RoseRS_0561, Chy400_2785)
- cbiO (ATPase component CbiO of energizing module of cobalt ECF transporter): 3 of 5 genomes (Cagg_1273, RoseRS_0563, Rcas_0646)
- cbiX (Sirohydrochlorin cobaltochelatase (EC 4.99.1.3)): 3 of 5 genomes (Cagg_1271, RoseRS_0565, Rcas_0644)
- wrbA (multimeric flavodoxin WrbA-like protein): 3 of 5 genomes (Cagg_1270, RoseRS_0566, Rcas_0643)
- cbiC (Cobalt-precorrin-8x methylmutase (EC 5.4.1.2)): 3 of 5 genomes (Cagg_1269, RoseRS_0567, Rcas_0642)
- cbiD (Cobalt-precorrin-6 synthase, anaerobic): 3 of 5 genomes (Cagg_1268, RoseRS_0568, Rcas_0641)
- cbiET (Cobalt-precorrin-6y C5-methyltransferase (EC 2.1.1.-) / Cobalt-precorrin-6y C15-methyltransferase [decarboxylating] (EC 2.1.1.-)): 3 of 5 genomes (Cagg_1267, RoseRS_0569, Rcas_0640)
- cbiL (Cobalt-precorrin-2 C20-methyltransferase (EC 2.1.1.130)): 3 of 5 genomes (Cagg_1266, RoseRS_0570, Rcas_0639)
- cbiF (Cobalt-precorrin-4 C11-methyltransferase (EC 2.1.1.133)): 3 of 5 genomes (Cagg_1265, RoseRS_0571, Rcas_0638)
- cbiGH (Cobalamin biosynthesis protein CbiG / Cobalt-precorrin-3b C17-methyltransferase): 3 of 5 genomes (Cagg_1264, RoseRS_0572, Rcas_0637)
- cobA (Uroporphyrinogen-III methyltransferase (EC 2.1.1.107)): 3 of 5 genomes (Cagg_1263, RoseRS_0573, Rcas_0636)
- cbiA (Cobyrinic acid A,C-diamide synthase): 3 of 5 genomes (Cagg_1262, RoseRS_0574, Rcas_0635)
- cbiW (ferredoxin-like protein): 3 of 5 genomes (RoseRS_3087, Rcas_2249, Chy400_0337)
- cbiQ (Transmembrane component CbiQ of energizing module of cobalt ECF transporter): 2 of 5 genomes (Cagg_1274, RoseRS_0562)
- cobC (Alpha-ribazole-5'-phosphate phosphatase (EC 3.1.3.73)): 2 of 5 genomes (Cagg_2177, Chy400_1312)
- cobS (Cobalamin 5'-phosphate synthase): 2 of 5 genomes (Cagg_2176, Chy400_1311)
- nrdA (Ribonucleotide reductase of class Ia (aerobic), alpha subunit (EC 1.17.4.1)): 1 of 5 genomes (Haur_2575)
- nrdB (Ribonucleotide reductase of class Ia (aerobic), beta subunit (EC 1.17.4.1)): 1 of 5 genomes (Haur_2574)
- metE (5-methyltetrahydropteroyltriglutamate--homocysteine methyltransferase (EC 2.1.1.14)): 1 of 5 genomes (Haur_2573)
- RoseRS_3102 (Core component MTH452 of predicted ECF transporter): 1 of 5 genomes (RoseRS_3102)
- RoseRS_3101 (Transmembrane component of energizing module of ECF transporters): 1 of 5 genomes (RoseRS_3101)
- RoseRS_3100 (Duplicated ATPase component of energizing module of ECF transporters / ATPase component of general energizing module of ECF transporters): 1 of 5 genomes (RoseRS_3100)

Regulog: Cobalamin - Chloroflexia
Biological process: Cobalamin biosynthesis
Effector: Adenosylcobalamin
Regulator family: RF00174
